Indocyanine Green
Homo sapiens, Comparative Toxicogenomics Database, MeSH D007208

Indocyanine Green results in decreased activity of protein:
- ABCB11 (PMID 24014644)
- SLC22A11 (PMID 38761188)

Indocyanine Green results in increased expression of mRNA:
- BAX, CASP9 (PMID 23675521)

Indocyanine Green results in increased expression of protein:
- BAX, CASP9 (PMID 23675521)

Interactions in context:
- Indocyanine Green inhibits the reaction [ABCB11 protein results in increased transport of Taurocholic Acid] (PMID 24014644)
- Nifedipine promotes the reaction [SLC10A1 protein results in increased uptake of Indocyanine Green] (PMID 32209977)
- SLC10A1 protein results in increased uptake of Indocyanine Green (PMID 32209977)
- Taurocholic Acid inhibits the reaction [SLC10A1 protein results in increased uptake of Indocyanine Green] (PMID 32209977)
- SLC10A2 protein results in increased uptake of Indocyanine Green (PMID 32209977)
- Indocyanine Green inhibits the reaction [SLC16A2 protein results in increased uptake of Triiodothyronine] (PMID 28119167)
- Indocyanine Green inhibits the reaction [SLC22A11 protein results in increased uptake of Thyroxine] (PMID 38761188)

Effects on cell and tissue processes:
- Indocyanine Green results in increased positive regulation of apoptotic process, in Retinal Pigment Epithelium, Epithelial Cells, Cell Line (PMID 23675521)
